Reaction: CDPcholine + 1-Alkyl-2-acetyl-sn-glycerol <-> CMP + 1-Alkyl-2-acetyl-sn-glycero-3-phosphocholine (SABIO-RK)